Relations of Homo sapiens TRPV2 in Comparative Toxicogenomics Database, through Pathway Commons
This database curates links between chemicals and genes. Its gene-to-gene pairs are inferred by rule, often only because both genes are linked to the same chemical, so the cited papers may not show a direct effect.

TRPV2 catalyses a step that precedes the step catalysed by PTH [PMID 15891005]; VDR [PMID 15883634, 16048257].
TRPV2 changes the state of ALG2 [PMID 18997320]; ALOX5 [PMID 7577949]; ALPP [PMID 16815919]; ANXA5 [PMID 11578147, 16076491]; AOC1 [PMID 12072962]; BID [PMID 19284563]; CALM1 [PMID 1309948, 2457808, 2844759, 5961668, 6122609, 6218823 and 66 more]; CAPN1 [PMID 31398423]; CASR; CDK5R1 [PMID 18242949]; CP [PMID 17242517]; F8 [PMID 11513607]; GABBR1 [PMID 15627515]; GABBR2 [PMID 15627515]; GAST [PMID 9277405]; IL1B [PMID 21320518]; IL2 [PMID 21320518]; ITGB1BP2 [PMID 23184943]; ITIH1 [PMID 16768462]; ITIH2 [PMID 16768462]; MARCO [PMID 18836211]; MGP [PMID 18369157]; MMP2 [PMID 22314268]; MMP9 [PMID 22314268]; OCLN [PMID 11054866].
TRPV2 changes the state of PCDH19 [PMID 18469813]; PRL [PMID 6197504]; PRLR [PMID 6197504]; PTK2 [PMID 10640419, 11054866, 29803841]; RYR1 [PMID 15381065, 15628869]; S100A13 [PMID 16766622]; S100A2 [PMID 17239974]; S100A8 [PMID 17050004]; S100A9 [PMID 17050004]; SOD1; SUGT1 [PMID 23184943]; TJP1 [PMID 11054866]; TNFAIP6 [PMID 16768462]; TNNC1 [PMID 1309948, 2457808, 2844759, 5961668, 6218823, 8107964 and 51 more]; UMOD [PMID 35263610]; WNT5A [PMID 24658506].
TRPV2 has its expression controlled by INS [PMID 28628672].
TRPV2 has its state changed by CXCL8 [PMID 25435355, 28238931]; HSPA1A [PMID 25435355, 31730894].
TRPV2 is affected by 17beta-estradiol [PMID 22574217]; 2,3,7,8-tetrachlorodibenzodioxine [PMID 20106945, 21632981, 33387578]; 2-palmitoylglycerol [PMID 37199045]; 3-isobutyl-1-methyl-7H-xanthine [PMID 28628672]; 4,4'-sulfonyldiphenol [PMID 31601247]; BKM120 [PMID 36139627]; Cannabichromene [PMID 31096838]; Cannabidivarin [PMID 31096838]; Delta(9)-tetrahydrocannabinol [PMID 29658714]; FR900359 [PMID 37730182]; N(alpha)-methyl-L-tryptophan [PMID 31054353]; N-methyl-4-phenylpyridinium [PMID 24810058]; Vincristine [PMID 23649840]; aflatoxin B1 [PMID 27153756]; amiodarone [PMID 19774075]; aristolochic acid A [PMID 33212167]; benzo[a]pyrene [PMID 22228805, 22316170, 25435355, 27901495]; beta-naphthoflavone [PMID 19737606]; bis(2-ethylhexyl) phthalate [PMID 31163220]; bisphenol A [PMID 28628672, 30903817]; butanal [PMID 26079696]; cadmium atom [PMID 35301059]; caffeine [PMID 35688186]; cannabidiol [PMID 18550765, 31096838]; cannabidiolic acid [PMID 27530354].
TRPV2 is affected by copper(II) sulfate [PMID 19549813]; cyclosporin A [PMID 25562108]; cytarabine [PMID 21198554]; dexamethasone [PMID 28628672]; doxorubicin [PMID 29803840]; ethyl methanesulfonate [PMID 23649840]; indometacin [PMID 28628672]; nickel atom [PMID 24768652, 25583101]; perfluorooctanoic acid [PMID 26879310]; propanal [PMID 26079696]; quercetin [PMID 21632981]; silicon dioxide [PMID 25895662]; sodium dichromate [PMID 17685462]; sotorasib [PMID 36139627]; tert-butyl hydroperoxide [PMID 15336504]; trametinib [PMID 36139627]; tranilast [PMID 30235802]; tris(2-butoxyethyl) phosphate [PMID 29024780]; zoledronic acid [PMID 24714768].